Epothilone biosynthetic gene cluster (DoBISCUIT)

Organism: Sorangium cellulosum

Genes, in cluster order
- Epoth_00010 (607 aa, +): hypothetical protein(fragment). original product: unknown; category: 5.4 hypothetical protein
- Epoth_00020: putative hydrolase. original product: unknown; category: 5.1 general function
- Epoth_00030 (713 aa, +): putative transporter. original product: unknown; category: 4.3 transport
- Epoth_00040: hypothetical protein. original product: unknown; category: 5.4 hypothetical protein
- Epoth_00050: hypothetical protein. original product: unknown; category: 5.4 hypothetical protein
- Epoth_00060: polyketide synthase. original product: polyketide synthase; category: 1.1 PKS
- Epoth_00070 (1410 aa, +): non-ribosomal peptide synthetase. original product: nonribosomal peptide synthetase; category: 1.2 NRPS
- Epoth_00080: polyketide synthase. original product: polyketide synthase; category: 1.1 PKS
- Epoth_00090: polyketide synthase. original product: polyketide synthase; category: 1.1 PKS
- Epoth_00100 (3798 aa, +): polyketide synthase. original product: polyketide synthase; category: 1.1 PKS
- Epoth_00110 (2439 aa, +): polyketide synthase. original product: polyketide synthase; category: 1.1 PKS
- Epoth_00120: putative epoxidase. original product: cytochrome P450; category: 3.3 modification reduction
- Epoth_00130 (184 aa, +): hypothetical protein. original product: unknown; category: 5.4 hypothetical protein
- Epoth_00160: hypothetical protein. original product: unknown; category: 5.4 hypothetical protein
- Epoth_00170: hypothetical protein. original product: unknown; category: 5.4 hypothetical protein
- Epoth_00190: hypothetical protein. original product: unknown; category: 5.4 hypothetical protein
- Epoth_00200: hypothetical protein. original product: unknown; category: 5.4 hypothetical protein
- Epoth_00210: putative transporter. original product: putative transport protein; category: 4.3 transport
- Epoth_00220: hypothetical protein(fragment). original product: unknown; category: 5.4 hypothetical protein